# Doxepin
KEGG drug group DG00937

## Class
- Neuropsychiatric agent
- DG01730  Non-selective monoamine reuptake inhibitor
- DG01728  Tricyclic antidepressant
- Metabolizing enzyme substrate
- DG01892  CYP1A2 substrate
- DG01642  CYP2C9 substrate
- DG01639  CYP2C19 substrate
- DG01644  CYP2D6 substrate

## Members
- D07875  Doxepin (INN)
- D00814  Doxepin hydrochloride (USP)  <US>

## Comment
- ATC code: D04AX01 N06AA12
